One subsystem of iAPECO1_1312, a genome-scale metabolic model of Escherichia coli APEC O1: 15 reactions and 14 genes.

1. Glycine betaine transport via proton symport (periplasm)
   Glycine betaine [periplasm] + H+ [periplasm] <=> Glycine betaine [cytosol] + H+ [cytosol]
   Genes: APECO1_RS23530
   MetaNetX MNXR100315

2. Nicotinamide riboside transport
   N Ribosylnicotinamide [periplasm] => N Ribosylnicotinamide [cytosol]
   Genes: APECO1_RS03620
   Rhea 33166, 33165; MetaNetX MNXR104059

3. Hexadecanoate transport via proton symport
   H+ [periplasm] + Hexadecanoate (n-C16:0) [periplasm] => H+ [cytosol] + Hexadecanoate (n-C16:0) [cytosol]
   Genes: APECO1_RS13005
   MetaNetX MNXR100583

4. Myo-inositol transport
   H+ [periplasm] + Myo-Inositol [periplasm] => H+ [cytosol] + Myo-Inositol [cytosol]
   MetaNetX MNXR100841

5. Inositol transport in via proton symport
   H+ [extracellular space] + Myo-Inositol [extracellular space] <=> H+ [cytosol] + Myo-Inositol [cytosol]
   MetaNetX MNXR100841

6. Chitobiose transport via PTS
   Chitobiose [periplasm] + Phosphoenolpyruvate [cytosol] => Chitobiose-6-phosphate [cytosol] + Pyruvate [cytosol]
   Genes: APECO1_RS09305 and APECO1_RS09315 and APECO1_RS09310 and ptsH and APECO1_RS13605
   MetaNetX MNXR96715 Closed in the default model.

7. Tricarballylate transport into periplasm
   Tricarballylate [extracellular space] => Tricarballylate [periplasm]
   MetaNetX MNXR104738

8. Octadecenoate transport via proton symport
   H+ [periplasm] + Octadecenoate (n-C18:1) [periplasm] => H+ [cytosol] + Octadecenoate (n-C18:1) [cytosol]
   Genes: APECO1_RS13010
   MetaNetX MNXR102143

9. L-leucine transport in via sodium symport
   L-Leucine [periplasm] + Sodium [periplasm] <=> L-Leucine [cytosol] + Sodium [cytosol]
   Genes: APECO1_RS02040
   Rhea 29264, 29263; MetaNetX MNXR101056

10. Octadecanoate transport via proton symport
   H+ [periplasm] + Octadecanoate (n-C18:0) [periplasm] => H+ [cytosol] + Octadecanoate (n-C18:0) [cytosol]
   Genes: APECO1_RS13010
   MetaNetX MNXR102142

11. Tetradecanoate transport via proton symport
   H+ [periplasm] + Tetradecanoate (n-C14:0) [periplasm] => H+ [cytosol] + Tetradecanoate (n-C14:0) [cytosol]
   Genes: APECO1_RS13015
   MetaNetX MNXR104971

12. Dodecanoate transport via proton symport
   Dodecanoate (n-C12:0) [periplasm] + H+ [periplasm] => Dodecanoate (n-C12:0) [cytosol] + H+ [cytosol]
   Genes: APECO1_RS13015
   MetaNetX MNXR97210

13. 1-deoxy-d-xyluose transport
   1-deoxy-D-xylulose [extracellular space] <=> 1-deoxy-D-xylulose [periplasm]
   Genes: APECO1_RS01370 or APECO1_RS07795 or APECO1_RS12365
   Rhea 28449, 28448; MetaNetX MNXR97833

14. L-gulonate transport
   L-gulonate [extracellular space] <=> L-gulonate [periplasm]
   Genes: APECO1_RS01370 or APECO1_RS07795 or APECO1_RS12365
   MetaNetX MNXR100474

15. 4-hydroxy-L-threonine transport
   4-Hydroxy-L-threonine [extracellular space] <=> 4-Hydroxy-L-threonine [periplasm]
   Genes: APECO1_RS01370 or APECO1_RS07795 or APECO1_RS12365
   MetaNetX MNXR95025

Subsystem: Transport